Caption: POPX2 dephosphorylates LATS1 at Thr1079 and negatively regulates the activity of LATS1. In wild-type (WT) cells, dephosphorylation and inactivation of LATS1 result in translocation of YAP/TAZ to the nucleus to induce TEAD-mediated gene transcription. On the other hand, POPX2-knockout (KO) cells show high levels of phospho-LATS1, leading to the phosphorylation of YAP/TAZ. Phosphorylated YAP/TAZ are targeted for degradation in the cytoplasm. As a result, there is decreased TEAD-mediated transcription.
Paper: Partners in crime: POPX2 phosphatase and its interacting proteins in cancer. Pu Rum Kim, et al. Cell Death Dis. 2020 Oct;11(10):840. PMC7547661, F3
Pathway figure: Partners in crime: POPX2 phosphatase and its interacting proteins in cancer
